Type: synthetic organic

Targets:
1. H3 receptor [Hrh3] (antagonist; pKi 7.7; rat; PMID 12393057)
2. H3 receptor [HRH3] (antagonist; pKi 6.4; human; PMID 12393057)

Ligand: GT2394